Reaction: a non fucosylated fucose acceptor (MNXM19923) + beta-D-fucose (MNXM7115) = beta-D-fucoside (MNXM43817) + H2O (WATER)
Not balanced or not checked.
Compounds:
- a non fucosylated fucose acceptor (MNXM19923; metacycM:Non-Fucosylated-Fucose-Acceptors), H4O*, charge 0, SMILES [H]O[*]([H])([H])[H]
- beta-D-fucose (MNXM7115; chebi:27442), C6H12O5, charge 0, SMILES C[C@H]1O[C@@H](O)[C@H](O)[C@@H](O)[C@H]1O
- beta-D-fucoside (MNXM43817; chebi:28419), C6H11O5*, charge 0, SMILES [*]O[C@@H]1O[C@H](C)[C@H](O)[C@H](O)[C@H]1O
- H2O (WATER; mnx:WATER), H2O, charge 0, SMILES [H]O[H]

The same reaction in each source database:
- MetaCyc: a beta-D fucoside + H2O => beta-D-fucopyranose + a non fucosylated fucose acceptor

Names: beta-D-fucosidase
EC numbers: 3.2.1.38 (beta-D-fucosidase)
Source identifiers: MetaCyc 3.2.1.38-RXN
MetaNetX MNXR115373
